Enzyme: (R,S)-reticuline 7-O-methyltransferase
EC 2.1.1.291
Class: Transferases > Transferring one-carbon groups > Methyltransferases
Systematic name: S-adenosyl-L-methionine:(R,S)-reticuline 7-O-methyltransferase

Reaction:
- (1) S-adenosyl-L-methionine + (S)-reticuline = S-adenosyl-L-homocysteine + (S)-laudanine
- (2) S-adenosyl-L-methionine + (R)-reticuline = S-adenosyl-L-homocysteine + (R)-laudanine

Reactions in KEGG:
- (S)-Reticuline + S-Adenosyl-L-methionine <=> Laudanine + S-Adenosyl-L-homocysteine (R08787)
- (R)-Reticuline + S-Adenosyl-L-methionine <=> Laudanine + S-Adenosyl-L-homocysteine (R08788)
- (S)-Reticuline + S-Adenosyl-L-methionine <=> (S)-Laudanine + S-Adenosyl-L-homocysteine (R10605)
- (R)-Reticuline + S-Adenosyl-L-methionine <=> (-)-Laudanidine + S-Adenosyl-L-homocysteine (R10606)

Substrates:
- S-adenosyl-L-methionine; (S)-reticuline; (R)-reticuline

Products:
- S-adenosyl-L-homocysteine; (S)-laudanine; (R)-laudanine

Pathways:
- Isoquinoline alkaloid biosynthesis (map00950)
- Biosynthesis of secondary metabolites (map01110)

Comment:
- The enzyme from the plant Papaver somniferum (opium poppy) methylates (S)- and (R)-reticuline with equal efficiency and is involved in the biosynthesis of tetrahydrobenzylisoquinoline alkaloids.

Orthologs:
- (R,S)-reticuline 7-O-methyltransferase (PSOMT1, K13390)

History:
- EC 2.1.1.291 created 2013

References:
- Ounaroon A et al. (R,S)-Reticuline 7-O-methyltransferase and (R,S)-norcoclaurine 6-O-methyltransferase of Papaver somniferum - cDNA cloning and characterization of methyl transfer enzymes of alkaloid biosynthesis in opium poppy. Plant J 36:808-19 (2003) PMID:14675446
- Weid M et al. The roles of latex and the vascular bundle in morphine biosynthesis in the opium  poppy, Papaver somniferum. Proc Natl Acad Sci U S A 101:13957-62 (2004) PMID:15353584
